Compound: 6beta,11alpha-Dihydroxyprogesterone
KEGG compound C15363
Also called: 6beta,11alpha-Dihydroxypregn-4-ene-3,20-dione

Properties:
  Formula: C21H30O4
  Exact mass: 346.2144
  Mol weight: 346.4605

Cross-references:
  PubChem: 17396360
  ChEBI: 79865
  NIKKAJI: J337.176J
